MNXR199701: reaction in the MetaNetX namespace

Reaction: a [protein]-dehydrobutyrine (MNXM1563079) + L-glutamate (MNXM741173) + a tRNAglu (MNXM90886) = L-threonine residue (MNXM729162) + an L-glutamyl-[tRNAGlu] (MNXM731033)
Not balanced or not checked.
EC numbers: 4.2.1

The same reaction in each source database:
- MetaCyc RXN-22993: an L-glutamyl-[tRNAGlu] + a [protein]-L-threonine => a tRNAglu + L-glutamate + a [protein]-dehydrobutyrine + H+
